OTP: pathway-derived functional interactions
Reactome functional interaction network. Organism: Homo sapiens.

- OTP is acted on by [expression control] CTBP2, SUZ12, TCF12.